Benzo(a)pyrene
Ictalurus punctatus, Comparative Toxicogenomics Database, MeSH D001564

Interactions in context:
- [Methoxychlor co-treated with Benzo(a)pyrene] results in increased activity of CYP1A protein (PMID 19181613)
